Curated chemical-gene interactions, Comparative Toxicogenomics Database
Organism: Homo sapiens

Interactions in context:
- F2 protein results in increased cleavage of the compound (PMID 6648356)

Compound: S 2238 (MeSH C021129)
